# HrcA - Corynebacteriaceae

Organism: Corynebacteriaceae
Source: RegPrecise 3
Regulator type: Transcription factor
Regulation mode: repressor
Genomes: Corynebacterium efficiens YS-314 (3 genes); Corynebacterium glutamicum ATCC 13032 (5 genes); Corynebacterium diphtheriae NCTC 13129 (3 genes); Corynebacterium jeikeium K411 (3 genes); Corynebacterium urealyticum DSM 7109 (3 genes); Corynebacterium aurimucosum ATCC 700975 (3 genes); Corynebacterium amycolatum SK46 (3 genes); Corynebacterium kroppenstedtii DSM 44385 (3 genes)
Most common sites: CTTGCACTCGACATGGGCGAGTGCTAG, TTAGCACTTACCTCGTATGAGTGCCAG, TTAGCACCCTTAGCGGTTGAGTGCTGG, CTTGCACTCACACCCCTTGAGTGCTAG, TTAGCACTCAACTAATCAGAGTGCCAA, TTAGCACCCTCAACAGTTGAGTGCTGG

Regulated gene orthologs, most conserved first:
- groL2 (Heat shock protein 60 family chaperone GroEL): 8 of 8 genomes (CE2561, cg3011, DIP2020, jk0267, cur_1716, cauri_2263, CORAM0001_1328, ckrop_1667)
- groS (Heat shock protein 60 family co-chaperone GroES): 8 of 8 genomes (CE0601, cg0690, DIP0575, jk1729, cur_0393, cauri_0474, CORAM0001_0268, ckrop_1737)
- groL1 (Heat shock protein 60 family chaperone GroEL): 8 of 8 genomes (CE0602, cg0691, DIP0576, jk1728, cur_0394, cauri_0475, CORAM0001_0269, ckrop_1736)
- tnp1a (Transposase): 1 of 8 genomes (cg0692)

Biological process: Heat shock response
Effector: Heat shock
Regulator family: HrcA
